Type: protein
Organism: Homo sapiens

Curated causal relations that act on it:
ATM (Serine-protein kinase ATM) up-regulates the activity of [this protein] by binding.
  Evidence (PMID 15342490; Homo sapiens): Human [this protein], ortholog of a yeast telomeric protein, is regulated by ATM and 53BP1 and functions in the S-phase checkpoint. After induction of double-strand breaks (DSBs), [this protein] formed foci that colocalized with other DNA-damage-response factors. This response was strictly dependent on ATM (ataxia telangiectasia mutated) and 53BP1, but not affected by diminished function of ATR (ATM- and Rad3-related kinase), BRCA1, Chk2, Nbs1, and Mre11.

TP53BP1 (TP53-binding protein 1) up-regulates the activity of [this protein] by binding.
  Evidence (PMID 23333305; Mus musculus): [this protein] is recruited to DSBs via the N-terminal phospho-SQ/TQ domain of 53BP1, and DSBs generated by ionizing radiation or during CSR are hyperresected in the absence of [this protein]. Thus, [this protein] and 53BP1 cooperate to block DSB resection to promote NHEJ in G1, which is antagonized by BRCA1 in S phase to ensure a switch of DSB repair mode to homologous recombination.

UHRF1 (E3 ubiquitin-protein ligase UHRF1) down-regulates the activity of [this protein] by polyubiquitination.
  Evidence (PMID 26727879; Homo sapiens, HEK-293T cell): UHRF1 mediates K63-linked polyubiquitination of [this protein], and results in its dissociation from 53BP1 and DSBs thereby facilitating HR initiation.

Regulated entity: RIF1
Identifier: Q5UIP0
Protein name: Telomere-associated protein RIF1